RAB3IL1 (Homo sapiens): relations recorded in Comparative Toxicogenomics Database

RAB3IL1 is affected by 1,1,1-Trichloro-2-(o-chlorophenyl)-2-(p-chlorophenyl)ethane [PMID 18204070]; 17beta-estradiol [PMID 19484750, 31614463]; 2,2',4,4'-Tetrabromodiphenyl ether [PMID 23146750]; 3,3',4,4',5-pentachlorobiphenyl [PMID 23146750, 23196670]; 5-aza-2'-deoxycytidine [PMID 23300844]; Arsenic [PMID 32525701]; FR900359 [PMID 37730182]; O-methyleugenol [PMID 32234424]; Resveratrol [PMID 23557933]; S-(1,2-dichlorovinyl)-L-cysteine [PMID 35811015]; atrazine [PMID 22378314]; benzo[a]pyrene [PMID 22228805, 27901495, 32234424]; bisphenol A [PMID 27685785, 31601247]; boron nitride [PMID 30644070]; cisplatin [PMID 23300844, 27392435]; coumarin [PMID 35688186]; diazinon [PMID 22964155]; fulvestrant [PMID 31601247]; lead(0) [PMID 28903495]; lipopolysaccharide [PMID 35811015]; niclosamide [PMID 36318118]; paracetamol [PMID 29067470, 33387578]; perfluorononanoic acid [PMID 32588087]; silicon dioxide [PMID 25895662]; sunitinib [PMID 31533062].
RAB3IL1 is affected by temozolomide [PMID 31758290]; thapsigargin [PMID 22378314]; tunicamycin [PMID 22378314]; valproic acid [PMID 29154799].